Regulation of iron homeostasis
The Role of Hepcidin and Iron Homeostasis in Atherosclerosis. Florian Wunderer, et al. Pharmacol Res. ;153:104664-104664. PMC7066581, F1

The hepatic hormone hepcidin is the central regulator of systemic iron homeostasis. The expression of the gene encoding hepcidin (hepcidin antimicrobial protein, “HAMP”) is regulated at the transcriptional level by iron via the BMP/Smad signaling pathway, by inflammatory cytokines such as IL-6 and by IL-1β via the JAK/STAT3 pathway, and by erythropoietic demand. While iron and inflammation increase the expression of hepcidin, erythropoietic demand and iron deficiency cause suppression of hepcidin. Hepcidin regulate, the level of the sole known iron exporter, ferroportin, at the cell surface of enterocytes, hepatocytes, erythrocytes and macrophages, and thereby controls the amount of iron in the circulation. IL-6, Interleukin-6; BMP, Bone morphogenetic protein; Smad, mothers against decapentaplegic; JAK/STAT3, Janus kinase/Signal Transducer and Activator of Transcription 3.
